Receptor: Wnt8a
Organism: Mus musculus
Protein name: Protein Wnt-8a

Ligands in cell-cell communication lists:
- A0A0R4J001: listed by OmniPath ligrecextra; inhibition
- B1ASC1: listed by OmniPath ligrecextra; stimulation
- Cer1 (Cerberus): listed by OmniPath ligrecextra; inhibition
- Dkk1 (Dickkopf-related protein 1): listed by OmniPath ligrecextra; inhibition; PMID 11448771, 17804805, 22807036
- Dkk2 (Dickkopf-related protein 2): listed by OmniPath ligrecextra; inhibition
- Dkk4 (Dickkopf-related protein 4): listed by OmniPath ligrecextra; inhibition
- Draxin (Draxin): listed by OmniPath ligrecextra; inhibition
- Frzb (Secreted frizzled-related protein 3): listed by OmniPath ligrecextra; stimulation; PMID 9326585, 23331499
- Igfbp4 (Insulin-like growth factor-binding protein 4): listed by OmniPath ligrecextra; inhibition
- Notum (Palmitoleoyl-protein carboxylesterase NOTUM): listed by OmniPath ligrecextra; inhibition
- Porcn (Protein-serine O-palmitoleoyltransferase porcupine): listed by OmniPath ligrecextra; stimulation
- Rspo2 (R-spondin-2): listed by OmniPath ligrecextra; stimulation
- Rspo3 (R-spondin-3): listed by OmniPath ligrecextra; stimulation
- Rspo4 (R-spondin-4): listed by OmniPath ligrecextra; stimulation
- Serpinf1 (Pigment epithelium-derived factor): listed by OmniPath ligrecextra; inhibition
- Sfrp1 (Secreted frizzled-related protein 1): listed by OmniPath ligrecextra; inhibition
- Sfrp2 (Secreted frizzled-related protein 2): listed by OmniPath ligrecextra; inhibition
- Sfrp4 (Secreted frizzled-related sequence protein 4): listed by OmniPath ligrecextra; inhibition
- Sost (Sclerostin): listed by OmniPath ligrecextra; inhibition
- Sostdc1 (Sclerostin domain-containing protein 1): listed by OmniPath ligrecextra; inhibition
- Wif1 (Wnt inhibitory factor 1): listed by OmniPath ligrecextra; stimulation; PMID 23331499, 10201374